Relations of Homo sapiens RAN in Comparative Toxicogenomics Database, through Pathway Commons
Gene-to-gene relations here were derived automatically, often by joining two papers through a shared chemical. They need not mean that one gene acts on the other.

RAN has its expression controlled by INS [PMID 28628672].
RAN has its state changed by ABCB1 [PMID 25728017, 28903495]; ALAD [PMID 16341691, 19515364, 20510440, 28903495, 30025905, 30081045]; ALDH2 [PMID 28212632, 28903495]; AQP7 [PMID 11972053, 32406909]; AQP9 [PMID 11972053, 19341753, 32406909]; AS3MT [PMID 28537708, 32406909]; BACH1 [PMID 28903495, 36096218]; CTSL [PMID 23968587, 32406909]; FLOT1 [PMID 22669515, 25895662]; FLOT2 [PMID 22669515, 25895662]; GCLM [PMID 25728017, 28903495]; GSTO1 [PMID 16930657, 32406909]; GSTT1 [PMID 25728017, 28903495]; HECTD4 [PMID 28212632, 28903495]; MT2A [PMID 22005883, 28903495]; MYL2 [PMID 28212632, 28903495]; OGA; PNP [PMID 12928150, 19248796, 32406909]; SLC11A2 [PMID 25483413, 28903495]; SLC4A7 [PMID 17687451, 28903495]; SLCO1B1 [PMID 16479312, 32406909]; STIM1 [PMID 24953315, 28903495]; TRPC1 [PMID 24953315, 28903495]; VDR [PMID 19515364, 20692022, 23433214, 28903495].
RAN is affected by (+)-catechin [PMID 24763279]; (-)-epigallocatechin 3-gallate [PMID 31195006]; 17beta-estradiol [PMID 20823114, 21826169]; 2-amino-14,16-dimethyloctadecan-3-ol [PMID 32044396]; 3-isobutyl-1-methyl-7H-xanthine [PMID 28628672]; 4,4'-sulfonyldiphenol [PMID 34186270]; 8-Br-cAMP [PMID 22079614]; Bisphenol B [PMID 34186270]; FR900359 [PMID 37730182]; Resveratrol [PMID 12002526, 12569576]; Rosiglitazone [PMID 17639046]; arsenite(3-) [PMID 32406909]; atrazine [PMID 22378314]; belinostat [PMID 19606018]; benzo[a]pyrene [PMID 17292933, 27901495]; bisphenol A [PMID 21826169, 26063408, 29275510, 30903817, 34186270, 35999755]; bisphenol F [PMID 28628672, 34186270]; bucladesine [PMID 20823114]; cadmium atom [PMID 35301059]; caffeine [PMID 31195006]; chloropicrin [PMID 26352163]; clozapine [PMID 34122009]; copper(II) sulfate [PMID 19549813]; crocidolite asbestos [PMID 17331233, 29553831]; dexamethasone [PMID 28628672].
RAN is affected by dicrotophos [PMID 28302478]; doxorubicin [PMID 29803840]; ellagic acid [PMID 12002526]; enzyme inhibitor [PMID 23301498]; hydrogen peroxide [PMID 21179406]; ibuprofen [PMID 18351690]; indometacin [PMID 28628672]; ivermectin [PMID 32959892]; lead(0) [PMID 28903495]; medroxyprogesterone acetate [PMID 20823114]; methyl methanesulfonate [PMID 23649840]; nickel atom [PMID 25583101]; paracetamol [PMID 22230336]; progesterone [PMID 18037150]; ribonucleotide; silicon dioxide [PMID 25895662]; sodium arsenite [PMID 19822182, 24431212, 34032870]; trichostatin A [PMID 19606018]; tunicamycin [PMID 22378314]; uranium atom [PMID 15672453].
RAN is in a complex with G3BP1.